Text mining of the figure suggests these Homo sapiens genes: TG, IL6, TNF, TLR4, BAS

Caption: Mechanistic framework of the “multiple-hit” hypothesis in MASLD progression The pathogenesis of MASLD involves sequential pathological hits driving progression from hepatic steatosis to end-stage liver injury. Initial metabolic insults: Insulin resistance triggers peripheral lipolysis, increasing free fatty acid (Lena et al.) influx into the liver. Concurrently, enhanced de novo lipogenesis (DNL), impaired fatty acid β-oxidation, and reduced very low-density lipoprotein (VLDL) secretion collectively promote triglyceride (TG) accumulation, initiating simple steatosis. Oxidative and ER stress: Excessive FFA overload induces mitochondrial dysfunction and reactive oxygen species (ROS) overproduction, exacerbating oxidative stress and unfolded protein response (UPR)-mediated endoplasmic reticulum stress. These processes activate c-Jun N-terminal kinase (JNK) and nuclear factor-κB (NF-κB) pathways, releasing pro-inflammatory cytokines (e.g., TNF-α, IL-6), thereby transitioning steatosis to steatohepatitis. Gut-liver axis dysregulation: Gut microbiota dysbiosis disrupts intestinal barrier integrity, enabling lipopolysaccharide (LPS) translocation into the liver. Hepatic TLR4 activation amplifies inflammatory cascades and fibrotic signaling. Bile acid (BA) dysmetabolism: Aberrant FXR/TGR5 signaling due to BA imbalance further disrupts hepatic metabolic homeostasis, aggravating hepatocyte injury and disease progression. Abbreviations: DNL, de novo lipogenesis; ER, endoplasmic reticulum; FFA, free fatty acids; FXR, Farnesoid X receptor; IL-6, interleukin 6; JNK, c-Jun N-terminal kinase; LPS, lipopolysaccharide; MASLD, metabolic dysfunction-associated steatotic liver disease; ROS, reactive oxygen species; TG, triglycerides; TLR4, Toll-like receptor 4; TNF-α, tumor necrosis factor alpha; UPR, unfolded protein response; VLDL, very low-density lipoproteins. The figure was created using Figdraw
Paper: Gut microbiota modulation by Traditional Chinese Medicine: a translational strategy for metabolic dysfunction-associated steatotic liver disease. Ting Zhou, et al. Front Pharmacol. 2025;16(NA). PMC12185430, F1
Pathway figure: Mechanistic framework of the “multiple-hit” hypothesis in MASLD progression The pathogenesis of MASLD involves sequential pathological hits driving progression from hepatic steatosis to end-stage liver injury
